Type: protein
Organism: Homo sapiens

Targets:
1. [this protein] stabilizes CDH1 by binding. PMID 14610055
2. [this protein] stabilizes CDH2 by binding. PMID 14610055
3. [this protein] stabilizes CDH3 by binding. PMID 14610055
4. [this protein] stabilizes CDH5 by binding. PMID 14610055
5. [this protein] up-regulates the activity of ERBIN by binding. PMID 11821434

Regulator: CTNND2
Identifier: Q9UQB3
Protein name: Catenin delta-2